Relations of Homo sapiens CAT in Recon X, through Pathway Commons
These relations were computed from reaction records, so a cited paper may support only one of the underlying steps.

CAT catalyses a step that follows the step catalysed by ACAA1 [PMID 1679347, 3821403, 7487879, 7649996, 7876265, 8188243 and 23 more]; ACADM [PMID 1657986, 3755525, 8769411, 8943006, 11356170, 18634816 and 3 more]; ACADS [PMID 1657986, 3755525]; ACOX1 [PMID 1657986, 1999334, 3755525, 3821403, 7649996, 7775433 and 35 more]; ACOX2 [PMID 1999334, 7649996, 7775433, 8387517, 8769411, 8943006 and 16 more]; ACOX3 [PMID 1679347, 1999334, 7487879, 7649996, 7775433, 8188243 and 21 more]; AOC1 [PMID 1657986, 2051998, 3111885, 7040832, 8144586, 8769411 and 19 more]; AOC2 [PMID 1657986, 4156831, 8255365, 8920635, 9653080, 9924972 and 10 more]; AOC3 [PMID 1657986, 2051998, 3111885, 4156831, 7040832, 8255365 and 21 more]; AOX1 [PMID 43154, 1657986, 6380540, 10666617, 11050152, 11306106 and 3 more]; BCKDHA [PMID 1657986, 3755525, 9665099, 11013238]; BCKDHB [PMID 1657986, 3755525, 9665099, 11013238]; CYP24A1 [PMID 1657986, 3755525, 11012668]; DAO [PMID 1999334, 8103425, 8769411, 9153402, 10656833, 10666617 and 8 more]; DHFR [PMID 1657986, 11569919, 12054464, 16143537]; DLD [PMID 1657986, 3755525, 9665099, 11013238]; DUOX1 [PMID 1657986, 10666617, 12054464, 12872997, 15677770, 15972824]; DUOX2 [PMID 1657986, 10666617, 12054464, 12872997, 15677770, 15972824]; EHHADH [PMID 1679347, 7487879, 8188243, 8769411, 11591435, 12814641 and 5 more]; ENTPD1 [PMID 1657986, 3755525, 12763039, 16475804, 17459792]; ENTPD3 [PMID 1657986, 3755525, 12763039, 16475804, 17459792]; ENTPD8 [PMID 1657986, 3755525, 12763039, 16475804, 17459792]; GPX2 [PMID 1657986, 12054464, 15802613, 17015272, 17015273]; GPX4 [PMID 1657986, 3755525, 12054464, 12427732, 15802613, 17015272 and 1 more]; HAO1 [PMID 1999334, 4705431, 8769411, 9038835, 10656833, 10666617 and 9 more].
CAT catalyses a step that follows the step catalysed by HMGCS1 [PMID 1643670, 1657986, 8343533, 12054464, 16087479, 16756494 and 1 more]; HMGCS2 [PMID 1643670, 1657986, 8343533, 12054464, 16087479, 16756494 and 1 more]; HSD17B4 [PMID 1679347, 3821403, 7487879, 7876265, 8188243, 8769411 and 19 more]; IVD [PMID 8769411, 8943006, 11356170, 18634816, 18634817, 19382904 and 1 more]; MAOA [PMID 1657986, 3996536, 4156831, 8255365, 8920635, 9653080 and 11 more]; MAOB [PMID 1657986, 3996536, 4156831, 8255365, 8920635, 9653080 and 11 more]; PAOX [PMID 1999334, 8769411, 9359869, 10656833, 10666617, 11454677 and 6 more]; PIPOX [PMID 1999334, 8769411, 10642506, 10656833, 10666617, 10772957 and 6 more]; PNPO [PMID 1657986, 6380540, 10666617, 12054464, 12824491, 12872997 and 1 more]; PRDX3 [PMID 1657986, 3755525, 12427732]; PRDX6 [PMID 1657986, 9164836, 9665099, 10600166, 10753880, 11013238 and 1 more]; SOD1 [PMID 1332049, 1657986, 2853161, 3889846, 8769411, 10666617 and 6 more]; SOD2 [PMID 1657986, 3755525, 9376114, 10334867, 10666617, 12649272 and 1 more]; TUBA8 [PMID 3821403, 7876265, 8769411, 9827430, 10709653, 11124748 and 13 more]; XDH [PMID 6094556, 8670112, 8769411, 10666617, 12637268, 12872997 and 6 more].
CAT catalyses a step that precedes the step catalysed by AQP8 [PMID 1657986, 3755525, 12054464, 15749715]; ATP6V0A1 [PMID 1657986, 10224039, 12054464, 12628346]; ATP6V0A2 [PMID 1657986, 10224039, 12054464, 12628346]; ATP6V0A4 [PMID 1657986, 10224039, 12054464, 12628346]; ATP6V0B [PMID 1657986, 10224039, 12054464, 12628346]; ATP6V0C [PMID 1657986, 10224039, 12054464, 12628346]; ATP6V0D1 [PMID 1657986, 10224039, 12054464, 12628346]; ATP6V0D2 [PMID 1657986, 10224039, 12054464, 12628346]; ATP6V0E1 [PMID 1657986, 10224039, 12054464, 12628346]; ATP6V1A [PMID 1657986, 10224039, 12054464, 12628346]; ATP6V1B1 [PMID 1657986, 10224039, 12054464, 12628346]; ATP6V1B2 [PMID 1657986, 10224039, 12054464, 12628346]; ATP6V1C1 [PMID 1657986, 10224039, 12054464, 12628346]; ATP6V1C2 [PMID 1657986, 10224039, 12054464, 12628346]; ATP6V1D [PMID 1657986, 10224039, 12054464, 12628346]; ATP6V1E1 [PMID 1657986, 10224039, 12054464, 12628346]; ATP6V1E2 [PMID 1657986, 10224039, 12054464, 12628346]; ATP6V1F [PMID 1657986, 10224039, 12054464, 12628346]; ATP6V1G1 [PMID 1657986, 10224039, 12054464, 12628346]; ATP6V1G2 [PMID 1657986, 10224039, 12054464, 12628346]; ATP6V1G3 [PMID 1657986, 10224039, 12054464, 12628346]; ATP6V1H [PMID 1657986, 10224039, 12054464, 12628346]; CA1 [PMID 1657986, 7574487, 11101628, 11172051, 11676494, 12054464 and 1 more]; CA12 [PMID 1657986, 7574487, 11101628, 11172051, 11676494, 12054464 and 1 more]; CA13 [PMID 1657986, 7574487, 11101628, 11172051, 11676494, 12054464 and 1 more].
CAT catalyses a step that precedes the step catalysed by CA2 [PMID 1657986, 7574487, 11101628, 11172051, 11676494, 12054464 and 1 more]; CA3 [PMID 1657986, 7574487, 11101628, 11172051, 11676494, 12054464 and 1 more]; CA4 [PMID 1657986, 7574487, 11101628, 11172051, 11676494, 12054464 and 1 more]; CA5A [PMID 1657986, 3755525, 10677517]; CA5B [PMID 1657986, 3755525, 10677517]; CA7 [PMID 1657986, 7574487, 11101628, 11172051, 11676494, 12054464 and 1 more]; CA9 [PMID 1657986, 7574487, 11101628, 11172051, 11676494, 12054464 and 1 more]; GNE [PMID 1657986, 4310599, 11278832, 12054464]; ITPA [PMID 1657986, 10727395, 12054464]; SLC5A1 [PMID 1657986, 2490366, 8063771, 11024018, 11034615, 12054464 and 1 more]; TCIRG1 [PMID 1657986, 10224039, 12054464, 12628346].
CAT controls consumption of ethanol [PMID 8769411, 10666617, 12872997, 15795063, 15855331, 16091123 and 12 more]; hydrogen peroxide [PMID 1657986, 1999334, 3755525, 8769411, 10656833, 10666617 and 6 more].
CAT controls production of acetaldehyde [PMID 8769411, 10666617, 12872997, 19382904, 19382905]; dioxygen [PMID 1657986, 1999334, 3755525, 10656833, 10666617, 12054464 and 3 more]; water [PMID 1657986, 1999334, 3755525, 10656833, 10666617, 12054464 and 3 more].